hdac9b (ZFIN:ZDB-GENE-040109-7)
GO-CAM causal activity model. Organism: Danio rerio.

Annotated activities:
- hdac9b acts causally upstream of or within primitive erythrocyte differentiation [PMID 24240475]
- hdac9b acts causally upstream of or within primitive hemopoiesis [PMID 24240475]
- hdac9b acts causally upstream of or within vasculature development [PMID 23288173]
- hdac9b acts causally upstream of or within lymph vessel development [PMID 23288173]
- hdac9b acts causally upstream of or within angiogenesis [PMID 23288173]